MNXR145103: reaction in the MetaNetX namespace

Reaction: GDP (MNXM1103285) + (E,E,E,E,E,E,E,Z,Z) decaprenyl mannose phosphate (MNXM5384) = GDP-alpha-D-mannose (MNXM1104188) + trans,octa-cis-decaprenyl phosphate (MNXM1371455)
Not balanced or not checked.

The same reaction in each source database:
- BiGG GMT1: GDP C10H12N5O11P2 + (E,E,E,E,E,E,E,Z,Z) decaprenyl mannose phosphate = GDP-D-mannose + (E,E,E,E,E,E,E,Z,Z) decaprenyl phosphate
